Metabolic pathway plot of the differentially abundant metabolites among the three yields in Bozhou
Exploring Metabolic Characteristics in Different Geographical Locations and Yields of Nicotiana tabacum L. Using Gas Chromatography–Mass Spectrometry Pseudotargeted Metabolomics Combined with Chemometrics. Yuan Jing, et al. Metabolites. 2024 Apr;14(4). PMC11052106, F5

Metabolic pathway plot of the differentially abundant metabolites among the three yields in Bozhou. Red, yellow, and green indicate the relative concentrations of metabolites at low yield, intermediate yield, and high yield, respectively. △, *, and □ represent p values of metabolites using nonparametric tests that were less than 0.05 for the low-yield vs. high-yield, low-yield vs. middle-yield, and middle-yield vs. high-yield comparisons, respectively
